Ortholog: sigma non-opioid intracellular receptor
KEGG ortholog K20719
Symbol: SIGMAR1

Pathways:
Amyotrophic lateral sclerosis (map05014)
Pathways of neurodegeneration - multiple diseases (map05022)

Diseases:
Amyotrophic lateral sclerosis (ALS) (H00058)
Distal hereditary motor neuropathies (H00856)

Functional classification:
KEGG Orthology (KO) > Brite Hierarchies > Protein families: signaling and cellular processes > Transporters
Transporters > Other transporters > Accessory factors involved in transport

Genes in model organisms:
Homo sapiens (human): SIGMAR1
Mus musculus (house mouse): Sigmar1
Caenorhabditis elegans (nematode): W08F4.3
Rattus norvegicus (rat): Sigmar1
Danio rerio (zebrafish): sigmar1

Cross-references:
GO: 0004985
TC: 8.A.63.1.1

References:
Kekuda R et al. Cloning and functional expression of the human type 1 sigma receptor (hSigmaR1). Biochem Biophys Res Commun 229:553-8 (1996) PMID:8954936
